PDCD7: pathway-derived functional interactions
Reactome functional interaction network. Organism: Homo sapiens.

- PDCD7 is functionally linked, without direction, to [same complex, shared input] DDX23, DDX42, EFTUD2, GTF2F1, GTF2F2, NCBP1, NCBP2, POLR2A, POLR2B, POLR2C, POLR2D, POLR2E, POLR2F, POLR2G, POLR2H, POLR2I, POLR2J, POLR2K, POLR2L, PRPF6, PRPF8, RNPC3, SF3B1, SF3B2, SF3B3, SF3B4, SF3B5, SF3B6, SNRNP200, SNRNP40, SNRPB, SNRPD1, SNRPD2, SNRPD3, SNRPE, SNRPF, SNRPG, SRSF1, SRSF2, SRSF6, SRSF7, TXNL4A, ZCRB1, ZMAT5, ZRSR2.
- PDCD7 is functionally linked, without direction, to [same complex] SNRNP25, SNRNP35, SNRNP48, YBX1.